# ZFP91 (ZFP91 zinc finger protein, atypical E3 ubiquitin ligase)

Organism: Homo sapiens
Source: UbiBrowser, known E3 ligase substrates

E3 family: HECT

Substrates (3):
- BECN1 (beclin 1): Mechanistically, ZFP91 rapidly translocated from the nucleus to the cytoplasm in response to TCR stimulation and then mediated BECN1 ubiquitination to promote BECN1-PIK3C3 complex formation; PMID 33355624
- HNRNPF (heterogeneous nuclear ribonucleoprotein F): We identified ZFP91 as the E3 ubiquitin ligase that is responsible for hnRNP F ubiquitination at Lys 185 and proteasomal degradation; PMID 29706618
- MAP3K14 (mitogen-activated protein kinase kinase kinase 14): We show that ZFP91 interacts with and promotes the Lys(63)-linked ubiquitination of NIK and subsequent processing of p100 to p52; PMID 20682767
